MNXR117950: ribostamycin 4-(gamma-L-glutamylamino)-(S)-2-hydroxybutanoate transferase

Reaction: gamma-L-glutamyl-butirosin B + a BtrI [glutamyl-carrier protein] = gamma-L-Glutamyl-4-amino-2-hydroxybutyryl-[acp] + ribostamycin
Not balanced or not checked.
Compounds:
- gamma-L-glutamyl-butirosin B (MNXM11634; chebi:65086), C26H51N6O15, charge 3, SMILES [NH3+]C[C@H]1O[C@H](O[C@H]2[C@H](O[C@@H]3O[C@H](CO)[C@@H](O)[C@H]3O)[C@@H](O)[C@H](NC(=O)[C@@H](O)CCNC(=O)CC[C@H]([NH3+])C(=O)[O-])C[C@@H]2[NH3+])[C@H]([NH3+])[C@@H](O)[C@@H]1O
- a BtrI [glutamyl-carrier protein] (MNXM97431; metacycM:BtrI-Acyl-Carrier-Proteins), H4S*, charge 0, SMILES [H]S[*]([H])([H])[H]
- gamma-L-Glutamyl-4-amino-2-hydroxybutyryl-[acp] (MNXM727087; chebi:81454), C9H15N2O5S*, charge 0, SMILES [*]SC(=O)[C@@H](O)CCNC(=O)CC[C@H](N)C(=O)O
- ribostamycin (MNXM89227; chebi:65028), C17H38N4O10, charge 4, SMILES [NH3+]C[C@H]1O[C@H](O[C@H]2[C@H](O[C@@H]3O[C@H](CO)[C@@H](O)[C@H]3O)[C@@H](O)[C@H]([NH3+])C[C@@H]2[NH3+])[C@H]([NH3+])[C@@H](O)[C@@H]1O
EC numbers: 2.3.2.19 (ribostamycin 4-(gamma-L-glutamylamino)-(S)-2-hydroxybutanoate transferase)

The same reaction in each source database:
- MetaCyc RXN-13217: a 4-(gamma-L-glutamylamino)-(S)-2-hydroxy-butanoyl-[BtrI L-glutamyl-carrier protein] + ribostamycin => gamma-L-glutamyl-butirosin B + a BtrI [glutamyl-carrier protein] + H+
